# anaerobic C4-dicarboxylate transporter DcuB
KEGG ortholog K07792
Symbol: dcuB

Pathways
* Two-component system (map02020)

Functional classification
* KEGG Orthology (KO) > Brite Hierarchies > Protein families: signaling and cellular processes > Transporters
* Transporters > Other transporters > Electrochemical potential-driven transporters

Genes in model organisms
* Escherichia coli K-12 MG1655: dcuB

Cross-references
* COG: COG2704
* TC: 2.A.13.1

References
* Engel P et al. Anaerobic fumarate transport in Escherichia coli by an fnr-dependent dicarboxylate uptake system which is different from the aerobic dicarboxylate uptake system. J Bacteriol 174:5533-9 (1992) PMID:1512189
* Six S et al. Escherichia coli possesses two homologous anaerobic C4-dicarboxylate membrane transporters (DcuA and DcuB) distinct from the aerobic dicarboxylate transport system (Dct). J Bacteriol 176:6470-8 (1994) PMID:7961398
